Polyhydroxyalkanoate biosynthesis: steps and enzymes across species

Class: Polyester biosynthesis. Curated in 3 organisms.

Members:
- (R)-3-hydroxydecanoyl-ACP:CoA transacylase (EC 2.4.1.-), 3 proteins
